EC 1.13.11.58: linoleate 9S-lipoxygenase

Other names: 9-lipoxygenase; 9S-lipoxygenase; linoleate 9-lipoxygenase
Class: Oxidoreductases (EC 1.-.-.-) > Acting on single donors with incorporation of molecular oxygen (oxygenases). The oxygen incorporated need not be derived from O2 (EC 1.13.-.-) > With incorporation of two atoms of oxygen (EC 1.13.11.-)
Reaction catalysed:
- (9Z,12Z)-octadecadienoate + O2 = (9S)-hydroperoxy-(10E,12Z)-octadecadienoate
Rhea reactions: (9Z,12Z)-octadecadienoate + O2 = (9S)-hydroperoxy-(10E,12Z)-octadecadienoate (RHEA:30291)
Comments:
- A common plant lipoxygenase that oxidizes linoleate and alpha-linolenate, the two most common polyunsaturated fatty acids in plants, by inserting molecular oxygen at the C9 position with (S)-configuration.
- The enzyme plays a physiological role during the early stages of seedling growth.
- The enzyme from Arabidopsis thaliana shows comparable activity toward linoleate and linolenate.
- EC 1.13.11.12 catalyzes a similar reaction at another position of these fatty acids.
Cofactors recorded on its proteins: Fe cation (28), Mn(2+) (3)
Pathways recorded on its proteins:
- Lipid metabolism; oxylipin biosynthesis (26)
- Lipid metabolism; hydroperoxy eicosatetraenoic acid biosynthesis (1)

Swiss-Prot proteins (31 in 14 organisms):
- Arabidopsis thaliana (Mouse-ear cress): LOX1 (Q06327), LOX5 (Q9LUW0)
- Colletotrichum gloeosporioides (strain Cg-14) (Anthracnose fungus) (Glomerella cingulata): CGLO_15145 (T0JRM4)
- Glycine max (Soybean) (Glycine hispida): LOX1.2 (P09439), LOX1.3 (P09186), LOX1.5 (P38417), LOX1.4 (P24095)
- Hordeum vulgare (Barley): LOX1.1 (P29114)
- Lens culinaris (Lentil) (Cicer lens): LOX1.1 (P38414)
- Mus musculus (Mouse): Alox8 (O35936)
- Nakataea oryzae (Rice stem rot fungus) (Magnaporthe salvinii): P0CT92
- Oryza sativa subsp. japonica (Rice): Os03g0699700 (Q76I22), LOX1.1 (P29250), Os03g0700400 (Q7G794), Os03g0700700 (Q53RB0)
- Phaseolus vulgaris (Kidney bean) (French bean): LOXA (P27480), P27481
- Pisum sativum (Garden pea) (Lathyrus oleraceus): LOX1.2 (P14856), LOX1.3 (P09918)
- Pseudomonas aeruginosa: lox (Q8RNT4)
- Pyricularia oryzae (strain 70-15 / ATCC MYA-4617 / FGSC 8958) (Rice blast fungus) (Magnaporthe oryzae): MGG_08499 (G4NAP4)
- Solanum lycopersicum (Tomato) (Lycopersicon esculentum): LOX1.1 (P38415), LOX1.2 (P38416)
- Solanum tuberosum (Potato): LOX1.1 (P37831), LOX1.2 (O24379), LOX1.3 (Q43189), LOX1.4 (Q43190), LOX1.5 (Q43191), LOX1.6 (Q41238), LOX1.7 (O22507), LOX1.8 (O22508)
